Organism: Homo sapiens
Source: CollecTRI2
Regulator class: transcription cofactor
Content: signed links from curated resources and from text mining of abstracts (ExTRI2); counts in brackets are statements of an increase or a decrease

Activated targets (2):
- COL1A1 (collagen type I alpha 1 chain): TRRUST; PMID 22049076
- TAGLN (transgelin): TRRUST; PMID 14970199

Targets with no sign in the literature, given a positive sign by the database's default rules (2):
- SCAI (suppressor of cancer cell invasion): TRRUST; PMID 19625774
- SRF (serum response factor): TRRUST; PMID 14565952

Regulator: MRTFA (myocardin related transcription factor A)
